# 3beta-hydroxysteroid-4alpha-carboxylate:NADP+ 3-oxidoreductase (decarboxylating)
KEGG reaction R12406

## Equation
3beta-Hydroxysteroid-4alpha-carboxylate + NADP+ <=> 3-Oxosteroid + CO2 + NADPH + H+

## Compounds
* NADPH (C00005, C21H30N7O17P3)
* NADP+ (C00006, C21H29N7O17P3)
* CO2 (C00011, CO2)
* H+ (C00080, H)
* 3-Oxosteroid (C01876, C19H30O)
* 3beta-Hydroxysteroid-4alpha-carboxylate (C22111, C20H32O3)

## Substrate-product pairs
* 3-Oxosteroid / 3beta-Hydroxysteroid-4alpha-carboxylate (RC03536)

## Enzymes
* 3beta-hydroxysteroid-4alpha-carboxylate 3-dehydrogenase (decarboxylating) (EC 1.1.1.170)
